# TAS2R41
Organism: Homo sapiens
Protein name: Taste receptor type 2 member 41

Ligands in cell-cell communication lists:
(-)-alpha-Narcotine: listed by MetaLinksDB; metabolite binding; score 900
(±)-alpha-Narcotine: listed by MetaLinksDB; metabolite binding; score 900
2-Ethylpyrazine: listed by MetaLinksDB; metabolite binding; score 900
AGT (Angiotensinogen): listed by NicheNet v1; predicted
APLN (Apelin): listed by NicheNet v1; predicted
Amygdalin: listed by MetaLinksDB; metabolite binding; score 900
Arbutin: listed by MetaLinksDB; metabolite binding; score 900
C5 (Complement C5): listed by NicheNet v1; predicted
CCL19 (C-C motif chemokine 19): listed by NicheNet v1; predicted
CCL20 (C-C motif chemokine 20): listed by NicheNet v1; predicted
CCL21 (C-C motif chemokine 21): listed by NicheNet v1; predicted
CCL25 (C-C motif chemokine 25): listed by NicheNet v1; predicted
CCL27 (C-C motif chemokine 27): listed by NicheNet v1; predicted
CCL28 (C-C motif chemokine 28): listed by NicheNet v1; predicted
CCL5 (C-C motif chemokine 5): listed by NicheNet v1; predicted
CORT (Cortistatin): listed by NicheNet v1; predicted
CXCL10 (C-X-C motif chemokine 10): listed by NicheNet v1; predicted
CXCL11 (C-X-C motif chemokine 11): listed by NicheNet v1; predicted
CXCL12 (Stromal cell-derived factor 1): listed by NicheNet v1; predicted
CXCL13 (C-X-C motif chemokine 13): listed by NicheNet v1; predicted
CXCL16 (C-X-C motif chemokine 16): listed by NicheNet v1; predicted
CXCL2 (C-X-C motif chemokine 2): listed by NicheNet v1; predicted
CXCL3 (C-X-C motif chemokine 3): listed by NicheNet v1; predicted
CXCL5 (C-X-C motif chemokine 5): listed by NicheNet v1; predicted
CXCL6 (C-X-C motif chemokine 6): listed by NicheNet v1; predicted
CXCL9 (C-X-C motif chemokine 9): listed by NicheNet v1; predicted
Coumarin: listed by MetaLinksDB; metabolite binding; score 900
GAL (Galanin peptides): listed by NicheNet v1; predicted
INSL5 (Insulin-like peptide INSL5): listed by NicheNet v1; predicted
Isohumulone A: listed by MetaLinksDB; metabolite binding; score 900
NPY (Pro-neuropeptide Y): listed by NicheNet v1; predicted
PDYN (Proenkephalin-B): listed by NicheNet v1; predicted
PENK (Proenkephalin-A): listed by NicheNet v1; predicted
PF4 (Platelet factor 4): listed by NicheNet v1; predicted
PMCH (Pro-MCH): listed by NicheNet v1; predicted
PNOC (Prepronociceptin): listed by NicheNet v1; predicted
POMC (Pro-opiomelanocortin): listed by NicheNet v1; predicted
PPBP (Platelet basic protein): listed by NicheNet v1; predicted
PPY (Pancreatic polypeptide prohormone): listed by NicheNet v1; predicted
PYY (Peptide YY): listed by NicheNet v1; predicted
Quassin: listed by MetaLinksDB; metabolite binding; score 900
RLN3 (Relaxin-3): listed by NicheNet v1; predicted
SAA1 (Serum amyloid A-1 protein): listed by NicheNet v1; predicted
SST (Somatostatin): listed by NicheNet v1; predicted